# ankyrin repeat domain-containing protein 17
KEGG ortholog K16726
Symbol: ANKRD17, MASK

## Diseases
* Syndromic intellectual developmental disorder (H02463)

## Functional classification
* KEGG Orthology (KO) > Brite Hierarchies > Protein families: genetic information processing > Chromosome and associated proteins
* Chromosome and associated proteins > Eukaryotic type > Centrosome formation proteins > Centrosome duplication proteins > Other centrosome duplication proteins

## Genes in model organisms
* Homo sapiens (human): ANKRD17, ANKHD1-EIF4EBP3, ANKHD1
* Mus musculus (house mouse): Ankhd1, Ankrd17
* Drosophila melanogaster (fruit fly): mask
* Caenorhabditis elegans (nematode): mask-1
* Rattus norvegicus (rat): Ankhd1, Ankrd17
* Danio rerio (zebrafish): ankhd1

## References
* Ray D et al. Experimental validation of Ankrd17 and Anapc10, two novel meiotic genes predicted by computational models in mice. Biol Reprod 86:102 (2012) doi:10.1095/biolreprod.111.095216
* Miles MC et al. Molecular and functional characterization of a novel splice variant of ANKHD1 that lacks the KH domain and its role in cell survival and apoptosis. FEBS J 272:4091-102 (2005) doi:10.1111/j.1742-4658.2005.04821.x
